ITGAX: innate immunity interactions
Curated in InnateDB. Organism: Homo sapiens.

Complex of 3 interactors (physical association). enzyme linked immunosorbent assay, PMID 16985175
GABPA interacts with ITGAX (physical association). electrophoretic mobility supershift assay, monocyte, histiocytic lymphoma cell, PMID 9295016
ITGAX interacts with CEBPA (physical association). electrophoretic mobility supershift assay, monocyte, histiocytic lymphoma cell, PMID 9360988
ITGAX interacts with CEBPB (physical association). electrophoretic mobility supershift assay, monocyte, histiocytic lymphoma cell, PMID 9360988
ITGAX interacts with CEBPG (physical association). electrophoretic mobility supershift assay, monocyte, peripheral blood, PMID 9360988
ITGAX interacts with GABPB2 (physical association). electrophoretic mobility supershift assay, monocyte, histiocytic lymphoma cell, PMID 9295016
ITGAX interacts with JUN (physical association). unspecified method, PMID 8649434; electrophoretic mobility supershift assay, monocyte, histiocytic lymphoma cell, PMID 12576324
ITGAX interacts with JUN (transcriptional regulation). electrophoretic mobility supershift assay, myeloblast, promyelocytic leukemia cell line, PMID 8649434
ITGAX interacts with JUNB (physical association). electrophoretic mobility supershift assay, monocyte, histiocytic lymphoma cell, PMID 12576324
ITGAX interacts with JUND (physical association). electrophoretic mobility supershift assay, monocyte, histiocytic lymphoma cell, PMID 12576324
ITGAX interacts with MIA3 (physical association). pull down, myeloblast, promyelocytic leukemia cell line, PMID 17726152
ITGAX interacts with PURA (transcriptional regulation). electrophoretic mobility supershift assay, monocyte, histiocytic lymphoma cell, PMID 11937543
ITGAX interacts with SP1 (transcriptional regulation). electrophoretic mobility supershift assay, myeloblast, promyelocytic leukemia cell line, PMID 8649405; electrophoretic mobility supershift assay, myeloblast, promyelocytic leukemia cell line, PMID 9295357
ITGAX interacts with SP3 (transcriptional regulation). electrophoretic mobility supershift assay, myeloblast, promyelocytic leukemia cell line, PMID 9295357
ITGAX interacts with SPI1 (physical association). electrophoretic mobility supershift assay, monocyte, histiocytic lymphoma cell, PMID 9295016
ITGAX physically interacts with C3 (physical interaction). surface plasmon resonance, PMID 12554829; pull down, PMID 4062888
ITGB2 physically interacts with ITGAX (physical interaction). x-ray crystallography, PMID 20033057; transmission electron microscopy, PMID 20679211